SRSF2 (serine/arginine-rich splicing factor 2)
Signalling relations curated in SPIKE. Organism: Homo sapiens.

- Member of: Spliceosomal E Complex (complex); Ligated exon containing complex (complex); 3' end cleaved, ligated exon containing complex (complex); ATAC A Complex (complex); Spliceosomal active C complex with lariat containi (complex)
- Upstream: NFIC regulates (effect not stated) SRSF2 by transcription regulation [Lenhard 2003, PMID 12760745]
- Interacts with: CCNL2 (IP) [PMID 16713569]; U2AF1 (IP) [PMID 16713569]; CLK1 (IP) [PMID 16713569]; HABP4 [PMID 19523114]; CCNL1 (IP) [PMID 16713569]; UBQLN4 (IP) [PMID 16713569]; ZRSR2 (IP) [PMID 16713569]; RNPS1 (Y2H) [PMID 17145710, 17353931]; ZRANB2 (IP) [PMID 16713569]; SNRNP70 (IP) [PMID 16713569]; SF3A2 [PMID 17332742]; SRSF11 (IP) [PMID 16713569]; FUS (IP) [PMID 16713569]; ADAP1 (IP) [PMID 16713569]; SCAF11 (IP) [PMID 16713569]; GEMIN2 (IP) [PMID 16713569]